SynGO synapse annotation of Adcy1
Organism: Mus musculus
Type: Gene Ontology causal activity model
Rationale: An ADCY1 knockout is used to demonstrate that cAMP production by adenylyl cyclase 1 (AC1) is required mossy fiber LTP. - Knockout of AC1 leads to a strong reduction in cAMP production in hippocampal neurons (figure 1-2). - Mossy fiber LTP is strongly reduced in the knockout (figure 6). - Forskolin (an agonist of PKA, the major downstream effector of cAMP) is still able to potentiate synaptic transmission in the knockout (figure 8). This shows that pathways downstream of cAMP production are intact. Numerous studies have demonstrated that mossy fiber LTP is expressed presynaptically (Zalutsky & Nicoll), and requires cAMP production and the activation of PKA. Since this form of LTP does not induce changes in presynaptic calcium influx (Kamiya et.al 2002), it must operate through potentiation of synaptic vesicle exocytosis.. Experimental description: AC1 null mice (Wu et al., 1995) were back-crossed 12 generations into 129JR2448 mice to obtain mutant mice in a uniform genetic background.
Gene products: Adcy1

Annotated activities:
1. activity of Adcy1 [field potential recording, knockout: PMID 9547227]
   part of: presynaptic modulation of chemical synaptic transmission (occurs in hippocampal mossy fiber to CA3 synapse) [PMID 9547227]

2. activity of Adcy1 [field potential recording, knockout: PMID 9547227]
   part of: presynaptic modulation of chemical synaptic transmission (occurs in glutamatergic synapse (part of hippocampal formation)) [PMID 9547227]